Organism: Clostridium botulinum (strain ATCC 19397 / Type A)

Sub-pathway: (S)-dihydroorotate from bicarbonate
Step 2 of 3: Aspartate carbamoyltransferase catalytic subunit, gene pyrB (CLB_3278), UniProt A7FYJ2, EC 2.1.3.2
  carbamoyl phosphate + L-aspartate = N-carbamoyl-L-aspartate + phosphate + H(+) [RHEA:20013]
  Function: Catalyzes the condensation of carbamoyl phosphate and aspartate to form carbamoyl aspartate and inorganic phosphate, the committed step in the de novo pyrimidine nucleotide biosynthesis pathway.
  Evidence for the pathway: by sequence model

Sub-pathway: UMP from orotate
Step 1 of 2: Orotate phosphoribosyltransferase, gene pyrE (CLB_3272), UniProt A7FYI6, EC 2.4.2.10
  orotidine 5'-phosphate + diphosphate = orotate + 5-phospho-alpha-D-ribose 1-diphosphate [RHEA:10380]
  Cofactors: Mg(2+)
  Evidence for the pathway: by sequence model
Step 2 of 2: Orotidine 5'-phosphate decarboxylase, gene pyrF (CLB_3275), UniProt A7FYI9, EC 4.1.1.23
  orotidine 5'-phosphate + H(+) = UMP + CO2 [RHEA:11596]
  Evidence for the pathway: by sequence model

Pathway: UMP biosynthesis via de novo pathway (pyrimidine metabolism) in Clostridium botulinum (strain ATCC 19397 / Type A).
